gibberellin A1(1-) (Homo sapiens): relations recorded in Recon X
Pathway Commons derived these pairs by rule from the database's reactions. Any PMIDs belong to those reactions, and may not test the pair.

gibberellin A1(1-) is produced from UDP-D-galactose(2-); ganciclovir.
gibberellin A1(1-) is used to produce alpha-Neu5Ac-(2->3)-beta-D-Gal-(1->3)-beta-D-GalNAc-(1->4)-beta-D-Gal-(1->4)-beta-D-Glc-(1<->1')-Cer [PMID 9266697]; cytidine 5'-monophosphate(2-) [PMID 9266697].
gibberellin A1(1-) reacts with CMP-N-acetyl-beta-neuraminate(2-) [PMID 9266697].